Protein: Kras (Kras proto-oncogene, GTPase)
Organism: Mus musculus
Source: PhosphoSitePlus regulatory sites
Protein type: G protein; G protein, monomeric; G protein, monomeric, Ras; Motility/polarity/chemotaxis; Oncoprotein
UniProt: P32883

Modified sites with a known effect (3):
- K104 acetylation: REQIKRVkDSEDVPM | domain Ras | function: molecular association, regulation; protein conformation | process: cell differentiation, inhibited; carcinogenesis, inhibited; cell growth, inhibited; transcription, inhibited | note: Kras G12D in colons was decreased by the K104Q mutation;  electrostatic interactions with M72 and G75 but is unable to interact with R73 | PMID 37556505
- K147 acetylation: PFIETSAkTRQRVED | domain Ras | function: enzymatic activity, altered | process: carcinogenesis, induced; cell growth, induced; signaling pathway regulation | note: regulates KRas-downstream oncogenic pathway-Raf/MEK/ERK pathway | PMID 27637077
- S181 phosphorylation: GKKKKKKsRTRCTVM | function: molecular association, regulation | process: transcription, induced | protein binding: Calmodulin (disrupted) | note: increase in Fzd8 promoter activity, and of NF-AT transcription | PMID 26590425
